Pathway: tRNA-queuosine biosynthesis
Organism: Ruegeria sp. (strain TM1040) (Silicibacter sp.)

Class: tRNA modification

Member: S-adenosylmethionine:tRNA ribosyltransferase-isomerase, gene queA (TM1040_1093), UniProt Q1GHP0, EC 2.4.99.17
  7-aminomethyl-7-carbaguanosine(34) in tRNA + S-adenosyl-L-methionine = epoxyqueuosine(34) in tRNA + adenine + L-methionine + 2 H(+) [RHEA:32155]
  Location: Cytoplasm
  Evidence for the pathway: by sequence model
Member: NADPH-dependent 7-cyano-7-deazaguanine reductase, gene queF (TM1040_2044), UniProt Q1GEZ0, EC 1.7.1.13
  7-aminomethyl-7-carbaguanine + 2 NADP(+) = 7-cyano-7-carbaguanine + 2 NADPH + 3 H(+) [RHEA:13409]
  Location: Cytoplasm
  Function: Catalyzes the NADPH-dependent reduction of 7-cyano-7-deazaguanine (preQ0) to 7-aminomethyl-7-deazaguanine (preQ1).
  Evidence for the pathway: by sequence model
Member: Queuine tRNA-ribosyltransferase, gene tgt (TM1040_0770), UniProt Q1GIL3, EC 2.4.2.29
  7-aminomethyl-7-carbaguanine + guanosine(34) in tRNA = 7-aminomethyl-7-carbaguanosine(34) in tRNA + guanine [RHEA:24104]
  Cofactors: Zn(2+)
  Function: Catalyzes the base-exchange of a guanine (G) residue with the queuine precursor 7-aminomethyl-7-deazaguanine (PreQ1) at position 34 (anticodon wobble position) in tRNAs with GU(N) anticodons (tRNA-Asp, -Asn, -His and -Tyr). Catalysis occurs through a double-displacement mechanism. The nucleophile active site attacks the C1' of nucleotide 34 to detach the guanine base from the RNA, forming a covalent enzyme-RNA intermediate. The proton acceptor active site deprotonates the incoming PreQ1, allowing a nucleophilic attack on the C1' of the ribose to form the product. After dissociation, two additional enzymatic reactions on the tRNA convert PreQ1 to queuine (Q), resulting in the hypermodified nucleoside queuosine (7-(((4,5-cis-dihydroxy-2-cyclopenten-1-yl)amino)methyl)-7-deazaguanosine).
  Evidence for the pathway: by sequence model
